Phosphatidylglycerols
Mus musculus, Comparative Toxicogenomics Database, MeSH D010715

Interactions in context:
- [[CYP3A11 protein co-treated with CYP3A16 protein co-treated with CYP3A25 protein co-treated with CYP3A41A protein co-treated with CYP3A44 protein co-treated with CYP3A57 protein co-treated with CYP3A59 protein] affects the susceptibility to Dietary Fats] which affects the abundance of Phosphatidylglycerols (PMID 29738703)
- [NR5A2 gene mutant form results in increased susceptibility to Dietary Fats] which results in increased abundance of Phosphatidylglycerols (PMID 29515023)

Effects on cell and tissue processes:
- Nicotinamide Mononucleotide inhibits the reaction [[Zearalenone affects lipid metabolic process] which results in increased abundance of Phosphatidylglycerols], in Uterus (PMID 38159578)
- [Zearalenone affects lipid metabolic process] which results in increased abundance of Phosphatidylglycerols, in Uterus (PMID 38159578)
